Reaction: (11Z, 13E)-icosa-11,13-dienoate + NADPH = NADP(+) + Palustradienal + H2O
Not balanced or not checked.
Compounds:
- (11Z, 13E)-icosa-11,13-dienoate (MNXM30428; metacycM:CPD-9843), C20H35O2, charge -1, SMILES CCCCCC/C=C/C=C\CCCCCCCCCC(=O)[O-]
- NADPH (MNXM738702; chebi:57783), C21H26N7O17P3, charge -4, SMILES NC(=O)C1=CN([C@@H]2O[C@H](COP(=O)([O-])OP(=O)([O-])OC[C@H]3O[C@@H](N4C=NC5=C4N=CN=C5N)[C@H](OP(=O)([O-])[O-])[C@@H]3O)[C@@H](O)[C@H]2O)C=CC1
- NADP(+) (MNXM5; chebi:58349), C21H25N7O17P3, charge -3, SMILES NC(=O)C1=CC=C[N+]([C@@H]2O[C@H](COP(=O)([O-])OP(=O)([O-])OC[C@H]3O[C@@H](N4C=NC5=C4N=CN=C5N)[C@H](OP(=O)([O-])[O-])[C@@H]3O)[C@@H](O)[C@H]2O)=C1
- Palustradienal (MNXM7620; chebi:81595), C20H30O, charge 0, SMILES CC(C)C1=CC2=C(CC1)[C@@]1(C)CCC[C@@](C)(C=O)[C@@H]1CC2
- H2O (WATER; mnx:WATER), H2O, charge 0, SMILES [H]O[H]

The same reaction in each source database:
- ModelSEED: H2O + NADP + 4 H+ + Palustradienal = NADPH + (11Z,13E)-eicosadienoate

Names: aldehyde dehydrogenase [NAD(P)+]; ALDEHYDE-DEHYDROGENASE-NADORNOP+-RXN.c.metaexp.CPD-8716_CPD-9843_NADP_NADPH; ALDH; aldehyde:NAD(P)+ oxidoreductase; aldehyde dehydrogenase [NAD(P)(+)]
EC numbers: 1.2.1.5 (aldehyde dehydrogenase [NAD(P)(+)])
Source identifiers: ModelSEED rxn36621
MetaNetX MNXR181931
